RGS5: pathway-derived functional interactions
Reactome functional interaction network. Organism: Homo sapiens.

- RGS5 acts on [catalysis, same complex, shared input] GNAI1, GNAI2, GNAI3.
- RGS5 acts on [catalysis] GNAO1.
- RGS5 is functionally linked, without direction, to [same complex, shared input] GNA11, GNA14, GNA15, GNAQ, GNAT3.